Cryptococcus: from environmental saprophyte to global pathogen
Cryptococcus: from environmental saprophyte to global pathogen. Robin C. May, et al. Nat Rev Microbiol. ;14(2):106-117. PMC5019959, F3

Schematic representation of a cryptococcal cell, showing key current and potential therapeutic targets and examples of antifungal drugs acting at each site. Drugs in current clinical use are shown in red, new drugs in blue and repurposed drugs in green. The three classes of antifungal agents currently used to treat cryptococcosis are polyenes (such as amphotericin B), azoles (such as fluconazole) and the pyrimidine analogue flucytosine (5-FC). Amphotericin B deoxycholate (AmBd) acts by binding to ergosterol in the cryptococcal cell wall, generating pores in the cell membrane, and by inducing cell death by oxidative damage. 5-FC is deaminated by the fungal enzyme cytosine deaminase into 5-fluorouracil (5-FU), which then inhibits thymidylate synthetase and blocks DNA synthesis, or is converted into 5-fluorouridine triphosphate, which is incorporated into RNA and disrupts protein synthesis. Fluconazole inhibits the fungal cytochrome P450 enzyme 14α-demethylase, which is required for conversion of lanosterol to ergosterol, an essential component of the fungal cell membrane. E1210 inhibits the synthesis of the cell wall component glycosylphosphatidylinositol (GPI)-anchored mannoproteins. VT-1129 blocks the activity of CYP51, an essential enzyme in the pathway to produce ergosterol. The arlyamidine T-2307 targets the fungal mitochondrial membrane. Tamoxifen (an oestrogen antagonist that is used in the treatment of breast cancer) targets calmodulin, and the antidepressant sertraline seems to target fungal protein synthesis through an unknown mechanism.
